OTX2 (orthodenticle homeobox 2)
Signalling relations curated in SPIKE. Organism: Homo sapiens.

- Upstream: SIX1 activates (+) OTX2 by transcription regulation [Ozaki 2004, PMID 14695375]
- Interacts with: PSMC5 (IP) [PMID 16713569]; ATP5F1B (IP) [PMID 16713569]; CDC25C (IP) [PMID 16713569]; RPL24 (IP) [PMID 16713569]; NRK (IP) [PMID 16713569]; FOXA2 (IP) [PMID 16713569]; ATXN1 (IP) [PMID 16713569]; CDC25A (IP) [PMID 16713569]